Organism: Homo sapiens
Assembly: Heterodimer

Components:
CDK1 (Cyclin-dependent kinase 1, UniProt P06493), 1 copy
CCNA1 (Cyclin-A1, UniProt P78396), 1 copy

EC: 2.7.11.23, 2.7.11.22
Rhea reactions: RHEA:17989, RHEA:46608, RHEA:10216
Reactome: R-HSA-68892
ChEMBL targets: CHEMBL4296066
Evidence: biological system reconstruction evidence based on homology evidence used in manual assertion (ECO:0005610)

Complex: Cyclin A1-CDK1 complex
Complex Portal accession: CPX-2003

Cyclin-dependent protein kinase complex. Essential for spermatogenesis, essential for passage of spermatocytes into meiosis I. Overexpression enhances S phase entry consistent with an oncogenic function. Complex formation enables substrate binding to the kinase, leads to a rearrangement of the catalytic site and exposes Thr-161 of CDK1 for phosphorylation and subsequent activation.

Gene Ontology: cyclin A1-CDK1 complex (GO:0097121); cyclin-dependent protein kinase activity (GO:0097472)